ADH4 (alcohol dehydrogenase 4 (class II), pi polypeptide)
Signalling relations curated in SPIKE. Organism: Homo sapiens.

- Upstream: PSIP1 activates (+) ADH4 by transcription regulation [Fatma 2004, PMID 15238362]